Pathway: phosphatidylcholine biosynthesis
Organism: Saccharomyces cerevisiae (strain Lalvin EC1118 / Prise de mousse) (Baker's yeast)

Class: Phospholipid metabolism

Member: Phosphatidylethanolamine N-methyltransferase, gene CHO2, UniProt C8Z951, EC 2.1.1.17
  a 1,2-diacyl-sn-glycero-3-phosphoethanolamine + S-adenosyl-L-methionine = a 1,2-diacyl-sn-glycero-3-phospho-N-methylethanolamine + S-adenosyl-L-homocysteine + H(+) [RHEA:11164]
  Location: Endoplasmic reticulum membrane; Multi-pass membrane protein
  Function: Catalyzes the first step of the methylation pathway of phosphatidylcholine biosynthesis, the SAM-dependent methylation of phosphatidylethanolamine (PE) to phosphatidylmonomethylethanolamine (PMME).
  Evidence for the pathway: by sequence model
